Deoxycholic Acid (part 10 of 11)
Homo sapiens, Comparative Toxicogenomics Database, MeSH D003840

- [Glycochenodeoxycholic Acid co-treated with Deoxycholic Acid co-treated with Chenodeoxycholic Acid co-treated with Glycodeoxycholic Acid co-treated with Glycocholic Acid co-treated with Acetaminophen] results in decreased expression of SLC17A1 mRNA (PMID 33819548)
- [Glycochenodeoxycholic Acid co-treated with Deoxycholic Acid co-treated with Chenodeoxycholic Acid co-treated with Glycodeoxycholic Acid co-treated with Glycocholic Acid co-treated with Atazanavir Sulfate] results in decreased expression of SLC17A1 mRNA (PMID 33819548)
- [Glycochenodeoxycholic Acid co-treated with Deoxycholic Acid co-treated with Chenodeoxycholic Acid co-treated with Glycodeoxycholic Acid co-treated with Glycocholic Acid co-treated with Cyclosporine] results in decreased expression of SLC17A1 mRNA (PMID 33819548)
- [Acetaminophen co-treated with Glycochenodeoxycholic Acid co-treated with Deoxycholic Acid co-treated with Chenodeoxycholic Acid co-treated with Glycodeoxycholic Acid co-treated with Glycocholic Acid] results in increased expression of SLC1A4 mRNA (PMID 34589561)
- [Glycochenodeoxycholic Acid co-treated with Deoxycholic Acid co-treated with Chenodeoxycholic Acid co-treated with Glycodeoxycholic Acid co-treated with Glycocholic Acid co-treated with 6-hydroxy-5-((p- sulfophenyl)azo)-2-naphthalenesulfonic acid disodium salt] results in decreased expression of SLC22A1 mRNA (PMID 33819548)
- [Glycochenodeoxycholic Acid co-treated with Deoxycholic Acid co-treated with Chenodeoxycholic Acid co-treated with Glycodeoxycholic Acid co-treated with Glycocholic Acid co-treated with Acetaminophen] results in decreased expression of SLC22A1 mRNA (PMID 33819548)
- [Glycochenodeoxycholic Acid co-treated with Deoxycholic Acid co-treated with Chenodeoxycholic Acid co-treated with Glycodeoxycholic Acid co-treated with Glycocholic Acid co-treated with Atazanavir Sulfate] results in decreased expression of SLC22A1 mRNA (PMID 33819548)
- [Glycochenodeoxycholic Acid co-treated with Deoxycholic Acid co-treated with Chenodeoxycholic Acid co-treated with Glycodeoxycholic Acid co-treated with Glycocholic Acid co-treated with Cyclosporine] results in decreased expression of SLC22A1 mRNA (PMID 33819548)
- [Glycochenodeoxycholic Acid co-treated with Deoxycholic Acid co-treated with Chenodeoxycholic Acid co-treated with Glycodeoxycholic Acid co-treated with Glycocholic Acid co-treated with nefazodone] results in decreased expression of SLC22A1 mRNA (PMID 33819548)
- [Glycochenodeoxycholic Acid co-treated with Deoxycholic Acid co-treated with Chenodeoxycholic Acid co-treated with Glycodeoxycholic Acid co-treated with Glycocholic Acid co-treated with Tartrazine] results in decreased expression of SLC22A1 mRNA (PMID 33819548)
- [Glycochenodeoxycholic Acid co-treated with Deoxycholic Acid co-treated with Chenodeoxycholic Acid co-treated with Glycodeoxycholic Acid co-treated with Glycocholic Acid] results in decreased expression of SLC22A1 mRNA (PMID 33819548, 34589561)
- [Tartrazine co-treated with Glycochenodeoxycholic Acid co-treated with Deoxycholic Acid co-treated with Chenodeoxycholic Acid co-treated with Glycodeoxycholic Acid co-treated with Glycocholic Acid] results in decreased expression of SLC22A1 mRNA (PMID 34589561)
- [Triclosan co-treated with Glycochenodeoxycholic Acid co-treated with Deoxycholic Acid co-treated with Chenodeoxycholic Acid co-treated with Glycodeoxycholic Acid co-treated with Glycocholic Acid] results in decreased expression of SLC22A1 mRNA (PMID 34589561)
- [Tartrazine co-treated with Glycochenodeoxycholic Acid co-treated with Deoxycholic Acid co-treated with Chenodeoxycholic Acid co-treated with Glycodeoxycholic Acid co-treated with Glycocholic Acid] results in decreased expression of SLC22A7 mRNA (PMID 34589561)
- Deoxycholic Acid inhibits the reaction [SLC27A2 protein results in increased uptake of Fatty Acids] (PMID 22531947)
- Deoxycholic Acid inhibits the reaction [SLC27A5 protein results in increased uptake of Fatty Acids] (PMID 22531947)
- [Tartrazine co-treated with Glycochenodeoxycholic Acid co-treated with Deoxycholic Acid co-treated with Chenodeoxycholic Acid co-treated with Glycodeoxycholic Acid co-treated with Glycocholic Acid] results in decreased expression of SLC2A2 mRNA (PMID 34589561)
- [Glycochenodeoxycholic Acid co-treated with Deoxycholic Acid co-treated with Chenodeoxycholic Acid co-treated with Glycodeoxycholic Acid co-treated with Glycocholic Acid co-treated with Cyclosporine] results in increased expression of SLC35B1 mRNA (PMID 33819548)
- [Glycochenodeoxycholic Acid co-treated with Deoxycholic Acid co-treated with Chenodeoxycholic Acid co-treated with Glycodeoxycholic Acid co-treated with Glycocholic Acid co-treated with nefazodone] results in increased expression of SLC35B1 mRNA (PMID 33819548)
- [Tartrazine co-treated with Glycochenodeoxycholic Acid co-treated with Deoxycholic Acid co-treated with Chenodeoxycholic Acid co-treated with Glycodeoxycholic Acid co-treated with Glycocholic Acid] results in increased expression of SLC39A8 mRNA (PMID 34589561)
- [Acetaminophen co-treated with Glycochenodeoxycholic Acid co-treated with Deoxycholic Acid co-treated with Chenodeoxycholic Acid co-treated with Glycodeoxycholic Acid co-treated with Glycocholic Acid] results in increased expression of SLC4A7 mRNA (PMID 34589561)
- [6-hydroxy-5-((p- sulfophenyl)azo)-2-naphthalenesulfonic acid disodium salt co-treated with Glycochenodeoxycholic Acid co-treated with Deoxycholic Acid co-treated with Chenodeoxycholic Acid co-treated with Glycodeoxycholic Acid co-treated with Glycocholic Acid] results in increased expression of SLC51A mRNA (PMID 34589561)
- [Atazanavir Sulfate co-treated with Glycochenodeoxycholic Acid co-treated with Deoxycholic Acid co-treated with Chenodeoxycholic Acid co-treated with Glycodeoxycholic Acid co-treated with Glycocholic Acid] results in increased expression of SLC51A mRNA (PMID 32152650)
- [Glycochenodeoxycholic Acid co-treated with Deoxycholic Acid co-treated with Chenodeoxycholic Acid co-treated with Glycodeoxycholic Acid co-treated with Glycocholic Acid] results in increased expression of SLC51A mRNA (PMID 32152650, 34589561)
- [Triclosan co-treated with Glycochenodeoxycholic Acid co-treated with Deoxycholic Acid co-treated with Chenodeoxycholic Acid co-treated with Glycodeoxycholic Acid co-treated with Glycocholic Acid] results in increased expression of SLC51A mRNA (PMID 34589561)
- [6-hydroxy-5-((p- sulfophenyl)azo)-2-naphthalenesulfonic acid disodium salt co-treated with Glycochenodeoxycholic Acid co-treated with Deoxycholic Acid co-treated with Chenodeoxycholic Acid co-treated with Glycodeoxycholic Acid co-treated with Glycocholic Acid] results in increased expression of SLC51B mRNA (PMID 34589561)
- [Atazanavir Sulfate co-treated with Glycochenodeoxycholic Acid co-treated with Deoxycholic Acid co-treated with Chenodeoxycholic Acid co-treated with Glycodeoxycholic Acid co-treated with Glycocholic Acid] results in increased expression of SLC51B mRNA (PMID 32152650)
- [Cyclosporine co-treated with Glycochenodeoxycholic Acid co-treated with Deoxycholic Acid co-treated with Chenodeoxycholic Acid co-treated with Glycodeoxycholic Acid co-treated with Glycocholic Acid] results in increased expression of SLC51B mRNA (PMID 32152650)
- [Glycochenodeoxycholic Acid co-treated with Deoxycholic Acid co-treated with Chenodeoxycholic Acid co-treated with Glycodeoxycholic Acid co-treated with Glycocholic Acid] results in increased expression of SLC51B mRNA (PMID 32152650, 34589561)
- [nefazodone co-treated with Glycochenodeoxycholic Acid co-treated with Deoxycholic Acid co-treated with Chenodeoxycholic Acid co-treated with Glycodeoxycholic Acid co-treated with Glycocholic Acid] results in increased expression of SLC51B mRNA (PMID 32152650)
- [Triclosan co-treated with Glycochenodeoxycholic Acid co-treated with Deoxycholic Acid co-treated with Chenodeoxycholic Acid co-treated with Glycodeoxycholic Acid co-treated with Glycocholic Acid] results in increased expression of SLC51B mRNA (PMID 34589561)
- [Tartrazine co-treated with Glycochenodeoxycholic Acid co-treated with Deoxycholic Acid co-treated with Chenodeoxycholic Acid co-treated with Glycodeoxycholic Acid co-treated with Glycocholic Acid] results in increased expression of SLC5A3 mRNA (PMID 34589561)
- [Acetaminophen co-treated with Glycochenodeoxycholic Acid co-treated with Deoxycholic Acid co-treated with Chenodeoxycholic Acid co-treated with Glycodeoxycholic Acid co-treated with Glycocholic Acid] results in increased expression of SLC7A11 mRNA (PMID 34589561)
- [Atazanavir Sulfate co-treated with Glycochenodeoxycholic Acid co-treated with Deoxycholic Acid co-treated with Chenodeoxycholic Acid co-treated with Glycodeoxycholic Acid co-treated with Glycocholic Acid] results in decreased expression of SLCO1B1 mRNA (PMID 32152650)
- [Cyclosporine co-treated with Glycochenodeoxycholic Acid co-treated with Deoxycholic Acid co-treated with Chenodeoxycholic Acid co-treated with Glycodeoxycholic Acid co-treated with Glycocholic Acid] results in decreased expression of SLCO1B1 mRNA (PMID 32152650)
- [Glycochenodeoxycholic Acid co-treated with Chenodeoxycholic Acid co-treated with Deoxycholic Acid co-treated with Glycodeoxycholic Acid co-treated with Glycocholic Acid] results in decreased expression of SLCO1B1 mRNA (PMID 32152650)
- [Glycochenodeoxycholic Acid co-treated with Deoxycholic Acid co-treated with Chenodeoxycholic Acid co-treated with Glycodeoxycholic Acid co-treated with Glycocholic Acid co-treated with Acetaminophen] results in decreased expression of SLCO1B1 mRNA (PMID 33819548)
- [Glycochenodeoxycholic Acid co-treated with Deoxycholic Acid co-treated with Chenodeoxycholic Acid co-treated with Glycodeoxycholic Acid co-treated with Glycocholic Acid co-treated with Atazanavir Sulfate] results in decreased expression of SLCO1B1 mRNA (PMID 33819548)
- [Glycochenodeoxycholic Acid co-treated with Deoxycholic Acid co-treated with Chenodeoxycholic Acid co-treated with Glycodeoxycholic Acid co-treated with Glycocholic Acid co-treated with Cyclosporine] results in decreased expression of SLCO1B1 mRNA (PMID 33819548)
- [Glycochenodeoxycholic Acid co-treated with Deoxycholic Acid co-treated with Chenodeoxycholic Acid co-treated with Glycodeoxycholic Acid co-treated with Glycocholic Acid co-treated with nefazodone] results in decreased expression of SLCO1B1 mRNA (PMID 33819548)
- [Glycochenodeoxycholic Acid co-treated with Deoxycholic Acid co-treated with Chenodeoxycholic Acid co-treated with Glycodeoxycholic Acid co-treated with Glycocholic Acid co-treated with Tartrazine] results in decreased expression of SLCO1B1 mRNA (PMID 33819548)
- [Glycochenodeoxycholic Acid co-treated with Deoxycholic Acid co-treated with Chenodeoxycholic Acid co-treated with Glycodeoxycholic Acid co-treated with Glycocholic Acid co-treated with Triclosan] results in decreased expression of SLCO1B1 mRNA (PMID 33819548)
- [Glycochenodeoxycholic Acid co-treated with Deoxycholic Acid co-treated with Chenodeoxycholic Acid co-treated with Glycodeoxycholic Acid co-treated with Glycocholic Acid] results in decreased expression of SLCO1B1 mRNA (PMID 33819548)
- [nefazodone co-treated with Glycochenodeoxycholic Acid co-treated with Deoxycholic Acid co-treated with Chenodeoxycholic Acid co-treated with Glycodeoxycholic Acid co-treated with Glycocholic Acid] results in decreased expression of SLCO1B1 mRNA (PMID 32152650)
- SLCO1B1 protein results in increased uptake of Deoxycholic Acid (PMID 16534140)
- [Glycochenodeoxycholic Acid co-treated with Deoxycholic Acid co-treated with Chenodeoxycholic Acid co-treated with Glycodeoxycholic Acid co-treated with Glycocholic Acid co-treated with Acetaminophen] results in decreased expression of SLCO1B3 mRNA (PMID 33819548)
- SLCO1B3 protein results in increased transport of Deoxycholic Acid (PMID 18648741)
- SLCO1B3 protein results in increased uptake of Deoxycholic Acid (PMID 16534140)
- [Acetaminophen co-treated with Glycochenodeoxycholic Acid co-treated with Deoxycholic Acid co-treated with Chenodeoxycholic Acid co-treated with Glycodeoxycholic Acid co-treated with Glycocholic Acid] results in increased expression of SLFN5 mRNA (PMID 34589561)
- [Atazanavir Sulfate co-treated with Glycochenodeoxycholic Acid co-treated with Deoxycholic Acid co-treated with Chenodeoxycholic Acid co-treated with Glycodeoxycholic Acid co-treated with Glycocholic Acid] results in increased expression of SOD2 mRNA (PMID 32152650)
- Curcumin analog inhibits the reaction [[Sodium Cholate co-treated with Deoxycholic Acid co-treated with Glycocholic Acid co-treated with Taurocholic Acid] results in decreased expression of and results in decreased activity of SOD2 protein] (PMID 22316666)
- Curcumin analog inhibits the reaction [[Sodium Cholate co-treated with Deoxycholic Acid co-treated with Glycocholic Acid co-treated with Taurocholic Acid] results in increased expression of and results in decreased activity of SOD2 protein] (PMID 22316666)
- Curcumin analog promotes the reaction [[Sodium Cholate co-treated with Deoxycholic Acid co-treated with Glycocholic Acid co-treated with Taurocholic Acid] results in increased expression of SOD2 protein] (PMID 22316666)
- [Cyclosporine co-treated with Glycochenodeoxycholic Acid co-treated with Deoxycholic Acid co-treated with Chenodeoxycholic Acid co-treated with Glycodeoxycholic Acid co-treated with Glycocholic Acid] results in increased expression of SOD2 mRNA (PMID 32152650)
- [Glycochenodeoxycholic Acid co-treated with Deoxycholic Acid co-treated with Chenodeoxycholic Acid co-treated with Glycodeoxycholic Acid co-treated with Glycocholic Acid co-treated with 6-hydroxy-5-((p- sulfophenyl)azo)-2-naphthalenesulfonic acid disodium salt] results in increased expression of SOD2 mRNA (PMID 33819548)
- [Glycochenodeoxycholic Acid co-treated with Deoxycholic Acid co-treated with Chenodeoxycholic Acid co-treated with Glycodeoxycholic Acid co-treated with Glycocholic Acid co-treated with Acetaminophen] results in increased expression of SOD2 mRNA (PMID 33819548)
- [Glycochenodeoxycholic Acid co-treated with Deoxycholic Acid co-treated with Chenodeoxycholic Acid co-treated with Glycodeoxycholic Acid co-treated with Glycocholic Acid co-treated with Tartrazine] results in increased expression of SOD2 mRNA (PMID 33819548)
- [Glycochenodeoxycholic Acid co-treated with Deoxycholic Acid co-treated with Chenodeoxycholic Acid co-treated with Glycodeoxycholic Acid co-treated with Glycocholic Acid co-treated with Triclosan] results in increased expression of SOD2 mRNA (PMID 33819548)
- manganese(III)-tetrakis(4-benzoic acid)porphyrin inhibits the reaction [[Sodium Cholate co-treated with Deoxycholic Acid co-treated with Glycocholic Acid co-treated with Taurocholic Acid] results in decreased expression of and results in decreased activity of SOD2 protein] (PMID 22316666)
- manganese(III)-tetrakis(4-benzoic acid)porphyrin promotes the reaction [[Sodium Cholate co-treated with Deoxycholic Acid co-treated with Glycocholic Acid co-treated with Taurocholic Acid] results in increased expression of SOD2 protein] (PMID 22316666)
- [nefazodone co-treated with Glycochenodeoxycholic Acid co-treated with Deoxycholic Acid co-treated with Chenodeoxycholic Acid co-treated with Glycodeoxycholic Acid co-treated with Glycocholic Acid] results in increased expression of SOD2 mRNA (PMID 32152650)
- Plant Extracts inhibits the reaction [[Sodium Cholate co-treated with Deoxycholic Acid co-treated with Glycocholic Acid co-treated with Taurocholic Acid] results in decreased expression of and results in decreased activity of SOD2 protein] (PMID 22316666)
- Plant Extracts inhibits the reaction [[Sodium Cholate co-treated with Deoxycholic Acid co-treated with Glycocholic Acid co-treated with Taurocholic Acid] results in increased expression of and results in decreased activity of SOD2 protein] (PMID 22316666)
- [Sodium Cholate co-treated with Deoxycholic Acid co-treated with Glycocholic Acid co-treated with Taurocholic Acid] results in decreased expression of and results in decreased activity of SOD2 protein (PMID 22316666)
- [Sodium Cholate co-treated with Deoxycholic Acid co-treated with Glycocholic Acid co-treated with Taurocholic Acid] results in increased expression of and results in decreased activity of SOD2 protein (PMID 22316666)
- [Glycochenodeoxycholic Acid co-treated with Deoxycholic Acid co-treated with Chenodeoxycholic Acid co-treated with Glycodeoxycholic Acid co-treated with Glycocholic Acid co-treated with Acetaminophen] results in decreased expression of SORL1 mRNA (PMID 33819548)
- [Glycochenodeoxycholic Acid co-treated with Deoxycholic Acid co-treated with Chenodeoxycholic Acid co-treated with Glycodeoxycholic Acid co-treated with Glycocholic Acid co-treated with Atazanavir Sulfate] results in decreased expression of SORL1 mRNA (PMID 33819548)
- [Glycochenodeoxycholic Acid co-treated with Deoxycholic Acid co-treated with Chenodeoxycholic Acid co-treated with Glycodeoxycholic Acid co-treated with Glycocholic Acid co-treated with Cyclosporine] results in decreased expression of SORL1 mRNA (PMID 33819548)
- [Glycochenodeoxycholic Acid co-treated with Deoxycholic Acid co-treated with Chenodeoxycholic Acid co-treated with Glycodeoxycholic Acid co-treated with Glycocholic Acid co-treated with nefazodone] results in decreased expression of SORL1 mRNA (PMID 33819548)
- [Glycochenodeoxycholic Acid co-treated with Deoxycholic Acid co-treated with Chenodeoxycholic Acid co-treated with Glycodeoxycholic Acid co-treated with Glycocholic Acid co-treated with Tartrazine] results in decreased expression of SORL1 mRNA (PMID 33819548)
- [6-hydroxy-5-((p- sulfophenyl)azo)-2-naphthalenesulfonic acid disodium salt co-treated with Glycochenodeoxycholic Acid co-treated with Deoxycholic Acid co-treated with Chenodeoxycholic Acid co-treated with Glycodeoxycholic Acid co-treated with Glycocholic Acid] results in decreased expression of SPC25 mRNA (PMID 34589561)
- [Glycochenodeoxycholic Acid co-treated with Deoxycholic Acid co-treated with Chenodeoxycholic Acid co-treated with Glycodeoxycholic Acid co-treated with Glycocholic Acid] results in decreased expression of SPP2 mRNA (PMID 34589561)
- [Triclosan co-treated with Glycochenodeoxycholic Acid co-treated with Deoxycholic Acid co-treated with Chenodeoxycholic Acid co-treated with Glycodeoxycholic Acid co-treated with Glycocholic Acid] results in decreased expression of SPP2 mRNA (PMID 34589561)
- [Glycochenodeoxycholic Acid co-treated with Deoxycholic Acid co-treated with Chenodeoxycholic Acid co-treated with Glycodeoxycholic Acid co-treated with Glycocholic Acid] results in increased expression of SPX mRNA (PMID 34589561)
- [Atazanavir Sulfate co-treated with Glycochenodeoxycholic Acid co-treated with Deoxycholic Acid co-treated with Chenodeoxycholic Acid co-treated with Glycodeoxycholic Acid co-treated with Glycocholic Acid] results in increased expression of SQSTM1 mRNA (PMID 32152650)
- [Cyclosporine co-treated with Glycochenodeoxycholic Acid co-treated with Deoxycholic Acid co-treated with Chenodeoxycholic Acid co-treated with Glycodeoxycholic Acid co-treated with Glycocholic Acid] results in increased expression of SQSTM1 mRNA (PMID 32152650)
- [nefazodone co-treated with Glycochenodeoxycholic Acid co-treated with Deoxycholic Acid co-treated with Chenodeoxycholic Acid co-treated with Glycodeoxycholic Acid co-treated with Glycocholic Acid] results in increased expression of SQSTM1 mRNA (PMID 32152650)
- [Glycochenodeoxycholic Acid co-treated with Deoxycholic Acid co-treated with Chenodeoxycholic Acid co-treated with Glycodeoxycholic Acid co-treated with Glycocholic Acid co-treated with Acetaminophen] results in decreased expression of SREBF1 mRNA (PMID 33819548)
- [Glycochenodeoxycholic Acid co-treated with Deoxycholic Acid co-treated with Chenodeoxycholic Acid co-treated with Glycodeoxycholic Acid co-treated with Glycocholic Acid co-treated with Atazanavir Sulfate] results in decreased expression of SREBF1 mRNA (PMID 33819548)
- [Glycochenodeoxycholic Acid co-treated with Deoxycholic Acid co-treated with Chenodeoxycholic Acid co-treated with Glycodeoxycholic Acid co-treated with Glycocholic Acid co-treated with Cyclosporine] results in decreased expression of SREBF1 mRNA (PMID 33819548)
- [Glycochenodeoxycholic Acid co-treated with Deoxycholic Acid co-treated with Chenodeoxycholic Acid co-treated with Glycodeoxycholic Acid co-treated with Glycocholic Acid co-treated with nefazodone] results in decreased expression of SREBF1 mRNA (PMID 33819548)
- [Glycochenodeoxycholic Acid co-treated with Deoxycholic Acid co-treated with Chenodeoxycholic Acid co-treated with Glycodeoxycholic Acid co-treated with Glycocholic Acid co-treated with Tartrazine] results in decreased expression of SREBF1 mRNA (PMID 33819548)
- [Glycochenodeoxycholic Acid co-treated with Deoxycholic Acid co-treated with Chenodeoxycholic Acid co-treated with Glycodeoxycholic Acid co-treated with Glycocholic Acid co-treated with Atazanavir Sulfate] results in increased expression of SRP72 mRNA (PMID 33819548)
- [Glycochenodeoxycholic Acid co-treated with Deoxycholic Acid co-treated with Chenodeoxycholic Acid co-treated with Glycodeoxycholic Acid co-treated with Glycocholic Acid co-treated with Cyclosporine] results in increased expression of SRP72 mRNA (PMID 33819548)
- [Glycochenodeoxycholic Acid co-treated with Deoxycholic Acid co-treated with Chenodeoxycholic Acid co-treated with Glycodeoxycholic Acid co-treated with Glycocholic Acid co-treated with nefazodone] results in increased expression of SRP72 mRNA (PMID 33819548)
- [Cyclosporine co-treated with Glycochenodeoxycholic Acid co-treated with Deoxycholic Acid co-treated with Chenodeoxycholic Acid co-treated with Glycodeoxycholic Acid co-treated with Glycocholic Acid] results in increased expression of STIP1 mRNA (PMID 32152650)
- [Acetaminophen co-treated with Glycochenodeoxycholic Acid co-treated with Deoxycholic Acid co-treated with Chenodeoxycholic Acid co-treated with Glycodeoxycholic Acid co-treated with Glycocholic Acid] results in increased expression of STON2 mRNA (PMID 34589561)
- [Glycochenodeoxycholic Acid co-treated with Deoxycholic Acid co-treated with Chenodeoxycholic Acid co-treated with Glycodeoxycholic Acid co-treated with Glycocholic Acid] results in decreased expression of SULT1E1 mRNA (PMID 34589561)
- [Triclosan co-treated with Glycochenodeoxycholic Acid co-treated with Deoxycholic Acid co-treated with Chenodeoxycholic Acid co-treated with Glycodeoxycholic Acid co-treated with Glycocholic Acid] results in decreased expression of SULT1E1 mRNA (PMID 34589561)
- [Acetaminophen co-treated with Glycochenodeoxycholic Acid co-treated with Deoxycholic Acid co-treated with Chenodeoxycholic Acid co-treated with Glycodeoxycholic Acid co-treated with Glycocholic Acid] results in decreased expression of SULT2A1 mRNA (PMID 34589561)
- [Atazanavir Sulfate co-treated with Glycochenodeoxycholic Acid co-treated with Deoxycholic Acid co-treated with Chenodeoxycholic Acid co-treated with Glycodeoxycholic Acid co-treated with Glycocholic Acid] results in decreased expression of SULT2A1 mRNA (PMID 32152650)
- [Cyclosporine co-treated with Glycochenodeoxycholic Acid co-treated with Deoxycholic Acid co-treated with Chenodeoxycholic Acid co-treated with Glycodeoxycholic Acid co-treated with Glycocholic Acid] results in decreased expression of SULT2A1 mRNA (PMID 32152650)
- [Glycochenodeoxycholic Acid co-treated with Deoxycholic Acid co-treated with Chenodeoxycholic Acid co-treated with Glycodeoxycholic Acid co-treated with Glycocholic Acid co-treated with 6-hydroxy-5-((p- sulfophenyl)azo)-2-naphthalenesulfonic acid disodium salt] results in decreased expression of SULT2A1 mRNA (PMID 33819548)
- [Glycochenodeoxycholic Acid co-treated with Deoxycholic Acid co-treated with Chenodeoxycholic Acid co-treated with Glycodeoxycholic Acid co-treated with Glycocholic Acid co-treated with Acetaminophen] results in decreased expression of SULT2A1 mRNA (PMID 33819548)
- [Glycochenodeoxycholic Acid co-treated with Deoxycholic Acid co-treated with Chenodeoxycholic Acid co-treated with Glycodeoxycholic Acid co-treated with Glycocholic Acid co-treated with Tartrazine] results in decreased expression of SULT2A1 mRNA (PMID 33819548)
- [Glycochenodeoxycholic Acid co-treated with Deoxycholic Acid co-treated with Chenodeoxycholic Acid co-treated with Glycodeoxycholic Acid co-treated with Glycocholic Acid co-treated with Triclosan] results in decreased expression of SULT2A1 mRNA (PMID 33819548)
- [Glycochenodeoxycholic Acid co-treated with Deoxycholic Acid co-treated with Chenodeoxycholic Acid co-treated with Glycodeoxycholic Acid co-treated with Glycocholic Acid] results in decreased expression of SULT2A1 mRNA (PMID 33819548, 34589561)
- [nefazodone co-treated with Glycochenodeoxycholic Acid co-treated with Deoxycholic Acid co-treated with Chenodeoxycholic Acid co-treated with Glycodeoxycholic Acid co-treated with Glycocholic Acid] results in decreased expression of SULT2A1 mRNA (PMID 32152650)
- [Tartrazine co-treated with Glycochenodeoxycholic Acid co-treated with Deoxycholic Acid co-treated with Chenodeoxycholic Acid co-treated with Glycodeoxycholic Acid co-treated with Glycocholic Acid] results in decreased expression of SULT2A1 mRNA (PMID 34589561)
- [Triclosan co-treated with Glycochenodeoxycholic Acid co-treated with Deoxycholic Acid co-treated with Chenodeoxycholic Acid co-treated with Glycodeoxycholic Acid co-treated with Glycocholic Acid] results in decreased expression of SULT2A1 mRNA (PMID 34589561)
- [Acetaminophen co-treated with Glycochenodeoxycholic Acid co-treated with Deoxycholic Acid co-treated with Chenodeoxycholic Acid co-treated with Glycodeoxycholic Acid co-treated with Glycocholic Acid] results in increased expression of TAC1 mRNA (PMID 34589561)
- [Glycochenodeoxycholic Acid co-treated with Deoxycholic Acid co-treated with Chenodeoxycholic Acid co-treated with Glycodeoxycholic Acid co-treated with Glycocholic Acid] results in increased expression of TBX3 mRNA (PMID 34589561)
- [Glycochenodeoxycholic Acid co-treated with Deoxycholic Acid co-treated with Chenodeoxycholic Acid co-treated with Glycodeoxycholic Acid co-treated with Glycocholic Acid] results in increased expression of TCEA2 mRNA (PMID 34589561)
- [Glycochenodeoxycholic Acid co-treated with Deoxycholic Acid co-treated with Chenodeoxycholic Acid co-treated with Glycodeoxycholic Acid co-treated with Glycocholic Acid co-treated with 6-hydroxy-5-((p- sulfophenyl)azo)-2-naphthalenesulfonic acid disodium salt] results in increased expression of TFPI mRNA (PMID 33819548)
- [Glycochenodeoxycholic Acid co-treated with Deoxycholic Acid co-treated with Chenodeoxycholic Acid co-treated with Glycodeoxycholic Acid co-treated with Glycocholic Acid co-treated with Acetaminophen] results in decreased expression of TFPI mRNA (PMID 33819548)
- [Glycochenodeoxycholic Acid co-treated with Deoxycholic Acid co-treated with Chenodeoxycholic Acid co-treated with Glycodeoxycholic Acid co-treated with Glycocholic Acid co-treated with Atazanavir Sulfate] results in increased expression of TFPI mRNA (PMID 33819548)
- [Glycochenodeoxycholic Acid co-treated with Deoxycholic Acid co-treated with Chenodeoxycholic Acid co-treated with Glycodeoxycholic Acid co-treated with Glycocholic Acid co-treated with Cyclosporine] results in increased expression of TFPI mRNA (PMID 33819548)
- [Glycochenodeoxycholic Acid co-treated with Deoxycholic Acid co-treated with Chenodeoxycholic Acid co-treated with Glycodeoxycholic Acid co-treated with Glycocholic Acid co-treated with nefazodone] results in increased expression of TFPI mRNA (PMID 33819548)
- [Tartrazine co-treated with Glycochenodeoxycholic Acid co-treated with Deoxycholic Acid co-treated with Chenodeoxycholic Acid co-treated with Glycodeoxycholic Acid co-treated with Glycocholic Acid] results in increased expression of TFPI2 mRNA (PMID 34589561)
- [Glycochenodeoxycholic Acid co-treated with Deoxycholic Acid co-treated with Chenodeoxycholic Acid co-treated with Glycodeoxycholic Acid co-treated with Glycocholic Acid co-treated with 6-hydroxy-5-((p- sulfophenyl)azo)-2-naphthalenesulfonic acid disodium salt] results in decreased expression of TJP2 mRNA (PMID 33819548)
- [Glycochenodeoxycholic Acid co-treated with Deoxycholic Acid co-treated with Chenodeoxycholic Acid co-treated with Glycodeoxycholic Acid co-treated with Glycocholic Acid co-treated with Acetaminophen] results in decreased expression of TJP2 mRNA (PMID 33819548)
